Pathway figure: Intramuscular fat metabolism
Paper: Identification of differentially expressed genes and pathways for intramuscular fat metabolism between breast and thigh tissues of chickens. Huanxian Cui, et al. BMC Genomics. 2018;19:55. PMC5771206, Fig. 6
Automatic matches of the figure's words to Homo sapiens gene names (unchecked): THRSP, LPL, FABP4, FABP3, CPT2

Caption: The potentially regulatory network of IMF metabolism according to DEGs the enriched KEGG pathways. This network is involved in IMF metabolism including PPAR signaling pathway and cell junction (focal adhesion, ECM-receptor interaction)
